sodium arsenite (part 23 of 23)
Mus musculus, Comparative Toxicogenomics Database, MeSH C017947

- [[bisphenol A co-treated with sodium arsenite] affects regulation of primary metabolic process] which results in decreased abundance of Succinic Acid, in Serum (PMID 30208560)
- [[bisphenol A co-treated with sodium arsenite] affects regulation of primary metabolic process] which results in increased abundance of Glucose, in Serum (PMID 30208560)
- [[bisphenol A co-treated with sodium arsenite] affects regulation of primary metabolic process] which results in increased abundance of Glycine, in Serum (PMID 30208560)
- [[bisphenol A co-treated with sodium arsenite] affects regulation of primary metabolic process] which results in increased abundance of Taurine, in Serum (PMID 30208560)
- sodium arsenite affects regulation of primary metabolic process, in Serum (PMID 30208560)
- [sodium arsenite affects regulation of primary metabolic process] which affects the abundance of Amino Acids, in Serum (PMID 30208560)
- [sodium arsenite affects regulation of primary metabolic process] which results in decreased abundance of Alanine, in Serum (PMID 30208560)
- [sodium arsenite affects regulation of primary metabolic process] which results in decreased abundance of Choline, in Serum (PMID 30208560)
- [sodium arsenite affects regulation of primary metabolic process] which results in decreased abundance of fumaric acid, in Serum (PMID 30208560)
- [sodium arsenite affects regulation of primary metabolic process] which results in decreased abundance of Lactic Acid, in Serum (PMID 30208560)
- [sodium arsenite affects regulation of primary metabolic process] which results in increased abundance of Fatty Acids, Unsaturated, in Serum (PMID 30208560)
- [sodium arsenite affects regulation of primary metabolic process] which results in increased abundance of Glucose, in Serum (PMID 30208560)
- [sodium arsenite affects regulation of primary metabolic process] which results in increased abundance of Glycine, in Serum (PMID 30208560)
- [sodium arsenite affects regulation of primary metabolic process] which results in increased abundance of Taurine, in Serum (PMID 30208560)
- sodium arsenite inhibits the reaction [[bisphenol A affects regulation of primary metabolic process] which results in decreased abundance of Amino Acids], in Serum (PMID 30208560)
- sodium arsenite inhibits the reaction [[bisphenol A affects regulation of primary metabolic process] which results in decreased abundance of Creatine], in Serum (PMID 30208560)
- sodium arsenite inhibits the reaction [[bisphenol A affects regulation of primary metabolic process] which results in increased abundance of Lipids], in Serum (PMID 30208560)
- sodium arsenite promotes the reaction [[bisphenol A affects regulation of primary metabolic process] which results in decreased abundance of Citric Acid], in Serum (PMID 30208560)
- sodium arsenite promotes the reaction [[bisphenol A affects regulation of primary metabolic process] which results in decreased abundance of Lactic Acid], in Serum (PMID 30208560)
- sodium arsenite affects regulation of pyrimidine nucleobase metabolic process, in Serum (PMID 25367288)
- [sodium arsenite affects regulation of pyrimidine nucleobase metabolic process] which results in increased abundance of Uridine Triphosphate, in Serum (PMID 25367288)
- Melatonin inhibits the reaction [sodium arsenite affects regulation of response to oxidative stress], in Thymus Gland, Thymocytes, Cells, Cultured (PMID 39096306)
- sodium arsenite affects regulation of response to oxidative stress, in Thymus Gland, Thymocytes, Cells, Cultured (PMID 39096306)
- sodium arsenite affects regulation of triglyceride metabolic process, in Blood, Serum (PMID 38906090)
- 7,7-diphenyl-2-(1-imino-2-(2-methoxyphenyl)ethyl)perhydroisoindol-4-one inhibits the reaction [sodium arsenite promotes the reaction [mustard oil affects regulation of vascular permeability]], in Microvessels (PMID 24448713)
- Okadaic Acid inhibits the reaction [sodium arsenite promotes the reaction [mustard oil affects regulation of vascular permeability]], in Microvessels (PMID 24448713)
- sodium arsenite promotes the reaction [Histamine affects regulation of vascular permeability], in Microvessels (PMID 24448713)
- sodium arsenite promotes the reaction [mustard oil affects regulation of vascular permeability], in Microvessels (PMID 24448713)
- salvin inhibits the reaction [sodium arsenite results in increased release of cytochrome c from mitochondria], in Hepatocytes, Cells, Cultured (PMID 29854073)
- salvin inhibits the reaction [sodium arsenite results in increased release of cytochrome c from mitochondria], in Liver (PMID 29854073)
- [sodium arsenite results in increased abundance of arsenite] which results in increased release of cytochrome c from mitochondria, in Muscle Fibers, Skeletal, Cell Line (PMID 34453993)
- sodium arsenite results in increased release of cytochrome c from mitochondria, in Liver (PMID 29854073)
- sodium arsenite results in increased release of cytochrome c from mitochondria, in Hepatocytes, Cells, Cultured (PMID 29854073)
- sodium arsenite results in increased release of cytochrome c from mitochondria, in Leydig Cells, Cell Line, Tumor, Mitochondria (PMID 36000705)
- Curcumin inhibits the reaction [sodium arsenite results in increased response to arsenic-containing substance], in Liver (PMID 23871787, 34272803)
- Curcumin inhibits the reaction [sodium arsenite results in increased response to arsenic-containing substance], in Blood (PMID 23871787)
- Curcumin inhibits the reaction [sodium arsenite results in increased response to arsenic-containing substance], in Kidney (PMID 34272803)
- Curcumin inhibits the reaction [[sodium arsenite results in increased response to arsenic-containing substance] which results in increased uptake of Arsenic], in Liver (PMID 34272803)
- Curcumin inhibits the reaction [[sodium arsenite results in increased response to arsenic-containing substance] which results in increased uptake of Arsenic], in Kidney (PMID 34272803)
- [Dietary Fats results in increased response to arsenic-containing substance] which affects the metabolism of and results in increased susceptibility to sodium arsenite, in Liver (PMID 28283972)
- [sodium arsenite results in increased abundance of Arsenic] which results in increased response to arsenic-containing substance, in Urine (PMID 30889423)
- [[sodium arsenite results in increased abundance of Arsenic] which results in increased response to arsenic-containing substance] which results in increased abundance of Cacodylic Acid, in Urine (PMID 30889423)
- [[sodium arsenite results in increased abundance of Arsenic] which results in increased response to arsenic-containing substance] which results in increased abundance of monomethylarsonic acid, in Urine (PMID 30889423)
- sodium arsenite results in increased response to arsenic-containing substance, in Liver (PMID 23871787, 34272803)
- sodium arsenite results in increased response to arsenic-containing substance, in Blood (PMID 23871787)
- sodium arsenite results in increased response to arsenic-containing substance, in Kidney (PMID 34272803)
- [sodium arsenite results in increased response to arsenic-containing substance] which results in increased uptake of Arsenic, in Liver (PMID 34272803)
- [sodium arsenite results in increased response to arsenic-containing substance] which results in increased uptake of Arsenic, in Kidney (PMID 34272803)
- sodium arsenite affects response to environmental enrichment (PMID 33706700)
- arjunolic acid inhibits the reaction [sodium arsenite affects response to oxidative stress], in Heart (PMID 18197399)
- sodium arsenite affects response to oxidative stress (PMID 20593964, 24218229)
- sodium arsenite affects response to oxidative stress, in Heart (PMID 18197399)
- arjunolic acid inhibits the reaction [sodium arsenite affects response to sodium arsenite], in Heart (PMID 18197399)
- sodium arsenite affects response to sodium arsenite, in Heart (PMID 18197399)
- sodium arsenite affects response to stress, in Peritoneum, Macrophages, Cells, Cultured (PMID 8499460)
- sodium arsenite affects response to stress (PMID 10896383)
- sodium arsenite results in increased response to toxic substance, in Skin (PMID 35364107)
- [sodium arsenite results in increased response to toxic substance] results in increased susceptibility to [9,10-Dimethyl-1,2-benzanthracene co-treated with Tetradecanoylphorbol Acetate], in Skin (PMID 35364107)
- sodium arsenite affects response to tumor necrosis factor, in Microvessels, Endothelial Cells, Cell Line (PMID 7743356)
- sodium arsenite affects response to type II interferon, in Microvessels, Endothelial Cells, Cell Line (PMID 7743356)
- FTO protein inhibits the reaction [sodium arsenite results in increased RNA methylation], in Brain, Cerebral Cortex (PMID 39265400)
- METTL3 promotes the reaction [sodium arsenite results in increased RNA methylation], in Lung, Epithelial Cells, Cell Line (PMID 37742376)
- sodium arsenite results in decreased RNA methylation, in Ovary, Ovarian Follicle, Granulosa Cells (PMID 39490100)
- sodium arsenite results in decreased RNA methylation, in Liver (PMID 37301390)
- sodium arsenite results in increased RNA methylation, in Lung, Epithelial Cells, Cell Line (PMID 37742376)
- sodium arsenite results in increased RNA methylation, in Lung, Epithelial Cells, Cell Line, Fibroblasts (PMID 37742376)
- AS3MT protein promotes the reaction [sodium arsenite results in decreased S-adenosylmethionine biosynthetic process], in Liver (PMID 37301390)
- sodium arsenite results in decreased S-adenosylmethionine biosynthetic process, in Liver (PMID 37301390)
- [Vitamin B 12 co-treated with Folic Acid] inhibits the reaction [sodium arsenite results in decreased S-adenosylmethionine biosynthetic process], in Liver (PMID 37301390)
- sodium arsenite affects seminiferous tubule development, in Seminiferous Tubules (PMID 32991915)
- sodium arsenite results in decreased seminiferous tubule development, in Testis, Seminiferous Tubules (PMID 38685555)
- sodium arsenite results in decreased serotonin secretion, in Insulin-Secreting Cells, Cell Line, Transformed (PMID 30562058)
- Acetylcysteine inhibits the reaction [sodium arsenite results in decreased social behavior], in Brain (PMID 37295304)
- sodium arsenite affects social behavior (PMID 30634489, 33706700)
- sodium arsenite results in decreased social behavior, in Brain (PMID 37295304)
- Chlorogenic Acid inhibits the reaction [sodium arsenite results in decreased spermatogenesis], in Epididymis (PMID 33242462)
- sodium arsenite results in decreased spermatogenesis, in Testis (PMID 30189373, 30195209)
- sodium arsenite results in decreased spermatogenesis, in Epididymis (PMID 33242462)
- sodium arsenite results in decreased spermatogenesis, in Spermatozoa (PMID 32991915)
- [Sulfur Dioxide co-treated with sodium arsenite] results in decreased spermatogenesis, in Testis (PMID 30195209)
- biochanin A inhibits the reaction [[sodium arsenite results in increased abundance of Arsenic] which results in decreased sperm motility], in Epididymis (PMID 33410021)
- epigallocatechin gallate inhibits the reaction [[sodium arsenite results in increased abundance of Arsenic] which results in decreased sperm motility], in Epididymis (PMID 33410021)
- Phloretin inhibits the reaction [[sodium arsenite results in increased abundance of Arsenic] which results in decreased sperm motility], in Epididymis (PMID 33410021)
- sodium arsenite results in decreased sperm motility, in Epididymis (PMID 30189373)
- sodium arsenite results in decreased sperm motility, in Spermatozoa (PMID 32991915)
- sodium arsenite results in decreased sperm motility, in Testis, Seminiferous Tubules, Spermatozoa (PMID 38685555)
- [sodium arsenite results in increased abundance of Arsenic] which results in decreased sperm motility, in Epididymis (PMID 33410021)
- EIF2S1 protein mutant form inhibits the reaction [sodium arsenite results in increased stress granule assembly], in Embryo, Mammalian, Fibroblasts (PMID 33431410)
- MYO5A protein inhibits the reaction [sodium arsenite results in increased stress granule assembly], in Bone and Bones, Cell Line, Tumor (PMID 39387926)
- MYO5A protein inhibits the reaction [sodium arsenite results in increased stress granule assembly], in A549 Cells (PMID 39387926)
- N,N,N',N'-tetrakis(2-pyridylmethyl)ethylenediamine inhibits the reaction [sodium arsenite results in increased stress granule assembly], in Hippocampus, Neurons, Cell Line, Transformed (PMID 29298433)
- PADI4 protein affects the reaction [[sodium arsenite results in increased stress granule assembly] which affects the localization of FUS protein], in Embryo, Mammalian, Fibroblasts (PMID 29425503)
- PADI4 protein affects the reaction [[sodium arsenite results in increased stress granule assembly] which affects the localization of TAF15 protein], in Embryo, Mammalian, Fibroblasts (PMID 29425503)
- sodium arsenite results in increased stress granule assembly, in Embryo, Mammalian, Fibroblasts (PMID 29425503, 30404558, 33431410)
- sodium arsenite results in increased stress granule assembly, in Kidney Tubules, Proximal, Epithelial Cells, Cell Line (PMID 30404558)
- sodium arsenite results in increased stress granule assembly, in Embryo, Mammalian, Fibroblasts, Cells, Cultured (PMID 33888601)
- sodium arsenite results in increased stress granule assembly, in Kidney, Cell Line, Tumor (PMID 33888601)
- sodium arsenite results in increased stress granule assembly, in Hippocampus, Neurons, Cell Line, Transformed (PMID 29298433)
- [sodium arsenite results in increased stress granule assembly] which affects the localization of EIF3B protein, in Kidney Tubules, Proximal, Epithelial Cells, Cell Line (PMID 30404558)
- [sodium arsenite results in increased stress granule assembly] which affects the localization of EIF3B protein, in Embryo, Mammalian, Fibroblasts, Cell Line (PMID 30404558)
- [sodium arsenite results in increased stress granule assembly] which affects the localization of ELAVL1 protein, in Embryo, Mammalian, Fibroblasts (PMID 30404558)
- [sodium arsenite results in increased stress granule assembly] which affects the localization of FUS protein, in Embryo, Mammalian, Fibroblasts (PMID 29425503)
- [sodium arsenite results in increased stress granule assembly] which affects the localization of TAF15 protein, in Embryo, Mammalian, Fibroblasts (PMID 29425503)
- TSC2 protein affects the reaction [sodium arsenite results in increased stress granule assembly], in Embryo, Mammalian, Fibroblasts, Cells, Cultured (PMID 33888601)
- TSC2 protein affects the reaction [sodium arsenite results in increased stress granule assembly], in Kidney, Cell Line, Tumor (PMID 33888601)
- [TSC2 protein affects the susceptibility to sodium arsenite] which affects stress granule assembly, in Embryo, Mammalian, Fibroblasts, Cells, Cultured (PMID 33888601)
- [TSC2 protein affects the susceptibility to sodium arsenite] which affects stress granule assembly, in Kidney, Cell Line, Tumor (PMID 33888601)
- sodium arsenite results in decreased succinate dehydrogenase (ubiquinone) activity, in Liver, Mitochondria (PMID 31251452)
- [andrographolide co-treated with Polylactic Acid-Polyglycolic Acid Copolymer] inhibits the reaction [sodium arsenite results in increased superoxide dismutase activity], in Liver (PMID 26485141)
- andrographolide inhibits the reaction [sodium arsenite results in increased superoxide dismutase activity], in Liver (PMID 26485141)
- Betaine inhibits the reaction [sodium arsenite results in decreased superoxide dismutase activity], in Liver (PMID 36087182)
- biochanin A inhibits the reaction [[sodium arsenite co-treated with Potassium Dichromate] results in decreased superoxide dismutase activity], in Brain (PMID 35547012)
- biochanin A inhibits the reaction [[sodium arsenite results in increased abundance of Arsenic] which results in decreased superoxide dismutase activity], in Brain (PMID 33410021)
- Catechin inhibits the reaction [sodium arsenite results in decreased superoxide dismutase activity], in Liver (PMID 39182636)
- Chlorogenic Acid inhibits the reaction [sodium arsenite results in decreased superoxide dismutase activity], in Testis (PMID 33242462)
- [coenzyme Q10 co-treated with biochanin A co-treated with Phloretin] inhibits the reaction [[sodium arsenite co-treated with Potassium Dichromate] results in decreased superoxide dismutase activity], in Brain (PMID 35547012)
- coenzyme Q10 inhibits the reaction [[sodium arsenite co-treated with Potassium Dichromate] results in decreased superoxide dismutase activity], in Brain (PMID 35547012)
- Curcumin inhibits the reaction [sodium arsenite results in decreased superoxide dismutase activity], in 3T3 Cells (PMID 30934151)
- epigallocatechin gallate inhibits the reaction [[sodium arsenite results in increased abundance of Arsenic] which results in decreased superoxide dismutase activity], in Testis (PMID 33410021)
- epigallocatechin gallate inhibits the reaction [[sodium arsenite results in increased abundance of Arsenic] which results in decreased superoxide dismutase activity], in Brain (PMID 33410021)
- epigallocatechin gallate inhibits the reaction [[sodium arsenite results in increased abundance of Arsenic] which results in decreased superoxide dismutase activity], in Liver (PMID 31350662)
- epigallocatechin gallate inhibits the reaction [[sodium arsenite results in increased abundance of Arsenic] which results in decreased superoxide dismutase activity], in Kidney (PMID 31350662)
- ferulic acid inhibits the reaction [sodium arsenite results in decreased superoxide dismutase activity], in Liver (PMID 37393015)
- ferulic acid inhibits the reaction [[sodium arsenite results in increased abundance of Arsenic] which results in decreased superoxide dismutase activity], in Colon (PMID 38881217)
- Folic Acid inhibits the reaction [sodium arsenite results in decreased superoxide dismutase activity], in Cerebellum (PMID 39720976)
- Glutathione inhibits the reaction [[sodium arsenite results in increased abundance of Arsenic] which results in decreased superoxide dismutase activity], in Serum (PMID 36689145)
- Melatonin inhibits the reaction [sodium arsenite results in decreased superoxide dismutase activity], in Kidney (PMID 29763682)
- [Phloretin co-treated with biochanin A co-treated with coenzyme Q10] inhibits the reaction [[sodium arsenite co-treated with Potassium Dichromate] results in decreased superoxide dismutase activity], in Liver (PMID 39177155)
- Phloretin inhibits the reaction [[sodium arsenite results in increased abundance of Arsenic] which results in decreased superoxide dismutase activity], in Brain (PMID 33410021)
- protocatechuic acid inhibits the reaction [sodium arsenite results in decreased superoxide dismutase activity], in Brain (PMID 33497687)
- pterostilbene inhibits the reaction [sodium arsenite results in decreased superoxide dismutase activity], in Epidermal Cells, Cell Line (PMID 31139082)
- salvianolic acid A inhibits the reaction [[sodium arsenite results in increased abundance of Arsenic] which results in decreased superoxide dismutase activity], in Tissues (PMID 37879473)
- salvin inhibits the reaction [sodium arsenite results in decreased superoxide dismutase activity], in Hepatocytes, Cells, Cultured (PMID 29854073)
- salvin inhibits the reaction [sodium arsenite results in decreased superoxide dismutase activity], in Liver (PMID 29854073)
- [sodium arsenite co-treated with Potassium Dichromate] results in decreased superoxide dismutase activity, in Brain (PMID 35547012)
- [sodium arsenite co-treated with Potassium Dichromate] results in decreased superoxide dismutase activity, in Liver (PMID 39177155)
- sodium arsenite results in decreased superoxide dismutase activity, in Liver (PMID 26485141, 29854073, 35679981)
- sodium arsenite results in decreased superoxide dismutase activity, in Spleen (PMID 26371860)
- sodium arsenite results in decreased superoxide dismutase activity, in Brain (PMID 33497687, 35547012)
- sodium arsenite results in decreased superoxide dismutase activity, in Testis (PMID 30195209, 30278210, 33242462)
- sodium arsenite results in decreased superoxide dismutase activity, in Kidney (PMID 29763682)
- sodium arsenite results in decreased superoxide dismutase activity, in Hepatocytes, Cells, Cultured (PMID 29854073)
- sodium arsenite results in decreased superoxide dismutase activity, in 3T3 Cells (PMID 30934151)
- sodium arsenite results in decreased superoxide dismutase activity, in Epidermal Cells, Cell Line (PMID 31139082)
- sodium arsenite results in decreased superoxide dismutase activity, in Leydig Cells, Cell Line (PMID 30207182)
- sodium arsenite results in decreased superoxide dismutase activity, in Sertoli Cells, Cell Line (PMID 30207182)
- sodium arsenite results in decreased superoxide dismutase activity, in Cerebellum (PMID 39720976)
- [[sodium arsenite results in increased abundance of Arsenic] co-treated with [Sodium Fluoride results in increased abundance of Fluorides]] results in decreased superoxide dismutase activity, in Sertoli Cells, Cell Line (PMID 35714946)
- [sodium arsenite results in increased abundance of Arsenic] which results in decreased superoxide dismutase activity, in Testis (PMID 33410021)
- [sodium arsenite results in increased abundance of Arsenic] which results in decreased superoxide dismutase activity, in Lung (PMID 33410021)
- [sodium arsenite results in increased abundance of Arsenic] which results in decreased superoxide dismutase activity, in Brain (PMID 33410021)
- [sodium arsenite results in increased abundance of Arsenic] which results in decreased superoxide dismutase activity, in Liver (PMID 31350662)
- [sodium arsenite results in increased abundance of Arsenic] which results in decreased superoxide dismutase activity, in Kidney (PMID 31350662, 33148380)
- [sodium arsenite results in increased abundance of Arsenic] which results in decreased superoxide dismutase activity, in Leydig Cells, Cell Line (PMID 35714946)
- [sodium arsenite results in increased abundance of Arsenic] which results in decreased superoxide dismutase activity, in Serum (PMID 36689145)
- [sodium arsenite results in increased abundance of Arsenic] which results in decreased superoxide dismutase activity, in Colon (PMID 38881217)
- [sodium arsenite results in increased abundance of Arsenic] which results in decreased superoxide dismutase activity, in Tissues (PMID 37879473)
- [Sulfur Dioxide co-treated with sodium arsenite] results in decreased superoxide dismutase activity, in Testis (PMID 30195209)
- sodium arsenite affects synapse organization, in CA1 Region, Hippocampal (PMID 39111240)
- [sodium arsenite affects synapse organization] which results in decreased synaptic vesicle, in CA1 Region, Hippocampal (PMID 39111240)
- sodium arsenite inhibits the reaction [Amino Acids, Peptides, and Proteins results in increased T cell activation involved in immune response], in T-Lymphocytes, Cells, Cultured (PMID 17009048)
- sodium arsenite affects T cell differentiation, in Brain (PMID 36100822)
- sodium arsenite results in increased T cell migration, in Cerebral Cortex (PMID 36435854)
- sodium arsenite results in increased T cell migration, in Hippocampus (PMID 36435854)
- [sodium arsenite results in increased abundance of Arsenic] which results in decreased telopode, in Intestines (PMID 35378173)
- sodium arsenite results in decreased testosterone biosynthetic process, in Leydig Cells, Cell Line, Tumor (PMID 28414027)
- sodium arsenite results in decreased testosterone biosynthetic process, in Serum (PMID 30189373)
- [Sulfur Dioxide co-treated with sodium arsenite] results in decreased testosterone biosynthetic process, in Serum (PMID 30195209)
- Chlorogenic Acid inhibits the reaction [[sodium arsenite affects testosterone secretion] which results in decreased abundance of Testosterone], in Plasma (PMID 33242462)
- sodium arsenite affects testosterone secretion, in Plasma (PMID 33242462)
- [sodium arsenite affects testosterone secretion] which results in decreased abundance of Testosterone, in Plasma (PMID 33242462)
- sodium arsenite affects thyroid hormone metabolic process, in Blood (PMID 28813693)
- [sodium arsenite affects thyroid hormone metabolic process] which affects the abundance of Thyroxine, in Blood (PMID 28813693)
- sodium arsenite affects tricarboxylic acid cycle, in Liver (PMID 26151952)
- sodium arsenite affects tricarboxylic acid cycle, in Serum (PMID 25367288)
- [sodium arsenite affects tricarboxylic acid cycle] which results in decreased abundance of Pyruvic Acid, in Serum (PMID 25367288)
- [sodium arsenite affects tricarboxylic acid cycle] which results in increased abundance of fumaric acid, in Serum (PMID 25367288)
- sodium arsenite inhibits the reaction [Dietary Fats results in increased triglyceride biosynthetic process], in Plasma (PMID 28593471, 29387111, 29755549)
- sodium arsenite inhibits the reaction [Dietary Fats results in increased triglyceride biosynthetic process], in Liver (PMID 29755549)
- sodium arsenite results in decreased triglyceride homeostasis, in Blood, Serum (PMID 38368966)
- ferulic acid inhibits the reaction [[sodium arsenite affects triglyceride metabolic process] which results in increased abundance of Triglycerides], in Serum (PMID 37393015)
- sodium arsenite affects triglyceride metabolic process, in Serum (PMID 37393015)
- [sodium arsenite affects triglyceride metabolic process] which results in increased abundance of Triglycerides, in Serum (PMID 37393015)
- Melatonin inhibits the reaction [sodium arsenite results in increased urate biosynthetic process], in Serum (PMID 29763682)
- sodium arsenite results in increased urate biosynthetic process, in Serum (PMID 29763682)
- [sodium arsenite results in increased abundance of Arsenic] which affects urea metabolic process, in Serum (PMID 37879473)
- [[sodium arsenite results in increased abundance of Arsenic] which affects urea metabolic process] which results in increased abundance of Urea, in Serum (PMID 37879473)
- [[lead acetate results in increased abundance of Lead] co-treated with [sodium arsenite results in increased abundance of Arsenic]] results in increased vacuole organization, in Sertoli Cells, Cell Line, Transformed (PMID 38157908)
- Plant Extracts inhibits the reaction [sodium arsenite results in decreased zinc ion homeostasis], in Liver (PMID 24478546)
- Plant Extracts inhibits the reaction [[sodium arsenite results in decreased zinc ion homeostasis] which results in increased abundance of Zinc], in Liver (PMID 24478546)
- sodium arsenite affects zinc ion homeostasis, in Plasma (PMID 30635848)
- sodium arsenite results in decreased zinc ion homeostasis, in Liver (PMID 24478546)
- [sodium arsenite results in decreased zinc ion homeostasis] which results in increased abundance of Zinc, in Liver (PMID 24478546)
